Mercuric Chloride (part 2 of 3)
Rattus norvegicus, Comparative Toxicogenomics Database, MeSH D008627

- candesartan cilexetil inhibits the reaction [Mercuric Chloride results in increased expression of NOS2 mRNA] (PMID 9853001)
- carvacrol inhibits the reaction [Mercuric Chloride results in increased expression of NOS2 mRNA] (PMID 39105374)
- Melatonin affects the reaction [Mercuric Chloride results in increased expression of NOS2 protein] (PMID 16801527)
- pimagedine inhibits the reaction [Mercuric Chloride results in increased expression of NOS2 mRNA] (PMID 9810145, 9853001)
- pimagedine inhibits the reaction [Mercuric Chloride results in increased expression of NOS2 protein] (PMID 9810145)
- Celecoxib inhibits the reaction [Mercuric Chloride results in increased expression of NOX1 mRNA] (PMID 23415682)
- rofecoxib inhibits the reaction [Mercuric Chloride results in increased expression of NOX1 mRNA] (PMID 23415682)
- SB 203580 inhibits the reaction [Mercuric Chloride results in increased expression of NOX1 mRNA] (PMID 23415682)
- U 0126 inhibits the reaction [Mercuric Chloride results in increased expression of NOX1 mRNA] (PMID 23415682)
- Peptides inhibits the reaction [Mercuric Chloride results in increased expression of NOX4 mRNA] (PMID 28987480)
- Mercuric Chloride promotes the reaction [Puromycin Aminonucleoside results in decreased expression of NPHS1 protein] (PMID 11012881)
- Puromycin Aminonucleoside promotes the reaction [Mercuric Chloride results in decreased expression of NPHS1 mRNA] (PMID 11012881)
- Dithiothreitol inhibits the reaction [Mercuric Chloride inhibits the reaction [Triamcinolone Acetonide binds to NR3C1 protein]] (PMID 15250541)
- Mercuric Chloride inhibits the reaction [Triamcinolone Acetonide binds to NR3C1 protein] (PMID 15250541)
- Mercuric Chloride promotes the reaction [Adenosine Triphosphate results in increased activity of P2RX2 protein] (PMID 16190872)
- acetovanillone inhibits the reaction [Mercuric Chloride results in increased expression of PTGS2 mRNA] (PMID 23415682)
- carvacrol inhibits the reaction [Mercuric Chloride results in increased expression of PTGS2 mRNA] (PMID 39105374)
- SB 203580 inhibits the reaction [Mercuric Chloride results in increased expression of PTGS2 mRNA] (PMID 23415682)
- tempol inhibits the reaction [Mercuric Chloride results in increased expression of PTGS2 mRNA] (PMID 23415682)
- U 0126 inhibits the reaction [Mercuric Chloride results in increased expression of PTGS2 mRNA] (PMID 23415682)
- RHOA protein results in decreased susceptibility to Mercuric Chloride (PMID 22223485)
- Tacrolimus inhibits the reaction [Mercuric Chloride results in increased expression of SERPINE1 protein] (PMID 14620542)
- Acetylcysteine inhibits the reaction [Mercuric Chloride results in decreased transport of SLC22A5 protein] (PMID 22900493)
- Cysteine inhibits the reaction [Mercuric Chloride results in decreased transport of SLC22A5 protein] (PMID 22900493)
- Dithioerythritol inhibits the reaction [Mercuric Chloride results in decreased transport of SLC22A5 protein] (PMID 22900493)
- Mercuric Chloride results in decreased expression of and affects the localization of SLC22A8 protein (PMID 19533102)
- Mercuric Chloride inhibits the reaction [Cytochalasin B binds to SLC2A2 protein] (PMID 10825458)
- Mercuric Chloride inhibits the reaction [SLC2A2 protein results in increased uptake of 3-O-Methylglucose] (PMID 10825458)
- Mercuric Chloride results in decreased activity of and results in increased phosphorylation of SLC9A3 protein (PMID 33476711)
- Berberine inhibits the reaction [Mercuric Chloride results in decreased expression of SOD2 mRNA] (PMID 24751971, 33460233)
- alpha-Tocopherol inhibits the reaction [Mercuric Chloride results in decreased expression of STAR mRNA] (PMID 32134168)
- Tacrolimus inhibits the reaction [Mercuric Chloride results in increased expression of TGFB1 protein] (PMID 14620542)
- alpha-Tocopherol inhibits the reaction [Mercuric Chloride results in increased expression of TNF protein] (PMID 32134168)
- Berberine inhibits the reaction [Mercuric Chloride results in increased expression of TNF protein] (PMID 25600690)
- carvacrol inhibits the reaction [Mercuric Chloride results in increased expression of TNF mRNA] (PMID 39105374)
- [lead chloride co-treated with Cadmium Chloride co-treated with Mercuric Chloride co-treated with sodium arsenite] results in increased expression of TNF protein (PMID 36646412)
- Mycophenolic Acid inhibits the reaction [Mercuric Chloride results in increased expression of TNF mRNA] (PMID 11912253)
- Mycophenolic Acid inhibits the reaction [Mercuric Chloride results in increased secretion of TNF protein] (PMID 11912253)
- Pentoxifylline inhibits the reaction [Mercuric Chloride results in increased expression of TNF mRNA] (PMID 7589090)
- Selenium affects the reaction [Mercuric Chloride results in decreased expression of TNF protein] (PMID 26089086)
- Sodium Selenite affects the reaction [[lead chloride co-treated with Cadmium Chloride co-treated with Mercuric Chloride co-treated with sodium arsenite] results in increased expression of TNF protein] (PMID 36646412)
- [Sodium Selenite co-treated with zinc chloride] affects the reaction [[lead chloride co-treated with Cadmium Chloride co-treated with Mercuric Chloride co-treated with sodium arsenite] results in increased expression of TNF protein] (PMID 36646412)
- syringic acid inhibits the reaction [Mercuric Chloride results in increased expression of TNF mRNA] (PMID 39096083)
- Tretinoin inhibits the reaction [Mercuric Chloride results in increased expression of TNF mRNA] (PMID 17250768)
- zinc chloride inhibits the reaction [[lead chloride co-treated with Cadmium Chloride co-treated with Mercuric Chloride co-treated with sodium arsenite] results in increased expression of TNF protein] (PMID 36646412)
- Mercuric Chloride promotes the reaction [Tetradecanoylphorbol Acetate results in increased expression of TNFRSF4 protein] (PMID 9766631)
- Staurosporine promotes the reaction [Mercuric Chloride results in increased expression of TNFRSF4 protein] (PMID 9766631)
- carvacrol inhibits the reaction [Mercuric Chloride results in increased expression of TP53 mRNA] (PMID 39105374)
- Dimercaprol inhibits the reaction [Mercuric Chloride results in decreased activity of TXNRD1 protein] (PMID 20810785)
- dimethyl mercaptosuccinate inhibits the reaction [Mercuric Chloride results in decreased activity of TXNRD1 protein] (PMID 20810785)
- [Sodium Selenite co-treated with NADP] inhibits the reaction [Mercuric Chloride results in decreased activity of TXNRD1 protein] (PMID 20810785)
- Thioctic Acid inhibits the reaction [Mercuric Chloride results in decreased activity of TXNRD1 protein] (PMID 20810785)
- Unithiol inhibits the reaction [Mercuric Chloride results in decreased activity of TXNRD1 protein] (PMID 20810785)
- Tretinoin inhibits the reaction [Mercuric Chloride results in increased expression of VCAM1 protein] (PMID 17250768)

Effects on cell and tissue processes:
- Mercuric Chloride results in increased acid phosphatase activity (PMID 26215012)
- Plant Extracts inhibits the reaction [Mercuric Chloride results in increased acid phosphatase activity] (PMID 26215012)
- Mercuric Chloride results in increased activation of protein kinase C activity, in Cells, Cultured (PMID 9405450)
- Acetylcysteine inhibits the reaction [Mercuric Chloride results in increased alkaline phosphatase activity], in Liver (PMID 24485406)
- Mercuric Chloride results in decreased alkaline phosphatase activity (PMID 26215012)
- Mercuric Chloride results in increased alkaline phosphatase activity, in Liver (PMID 24485406)
- Plant Extracts inhibits the reaction [Mercuric Chloride results in decreased alkaline phosphatase activity] (PMID 26215012)
- Selenium inhibits the reaction [Mercuric Chloride results in increased alkaline phosphatase activity], in Liver (PMID 24485406)
- Selenium promotes the reaction [Acetylcysteine inhibits the reaction [Mercuric Chloride results in increased alkaline phosphatase activity]], in Liver (PMID 24485406)
- Mercuric Chloride results in increased B cell activation, in B-Lymphocytes (PMID 8898950)
- Mercuric Chloride results in increased calcium ion transport, in Cells, Cultured (PMID 9405450)
- Mercuric Chloride results in increased calcium-mediated signaling, in Cells, Cultured (PMID 9405450)
- Mercuric Chloride results in decreased catalase activity, in Testis (PMID 39096083)
- [Mercuric Chloride results in decreased catalase activity] which results in decreased activity of CAT protein, in Testis (PMID 39096083)
- [Mercuric Chloride results in increased detection of oxidative stress] which results in increased catalase activity, in Testis (PMID 39096083)
- [[Mercuric Chloride results in increased detection of oxidative stress] which results in increased catalase activity] which results in increased activity of CAT protein, in Testis (PMID 39096083)
- syringic acid inhibits the reaction [[Mercuric Chloride results in decreased catalase activity] which results in decreased activity of CAT protein], in Testis (PMID 39096083)
- [Mercuric Chloride results in increased abundance of Mercury] which results in decreased cellular metabolic process, in Kidney Tubules, Proximal, Epithelial Cells, Cell Line (PMID 29298499)
- Acetylcysteine inhibits the reaction [Mercuric Chloride results in increased cholesterol biosynthetic process], in Liver (PMID 24485406)
- Acetylcysteine promotes the reaction [Selenium inhibits the reaction [Mercuric Chloride results in increased cholesterol biosynthetic process]], in Liver (PMID 24485406)
- Mercuric Chloride results in increased cholesterol biosynthetic process, in Liver (PMID 24485406)
- Selenium inhibits the reaction [Mercuric Chloride results in increased cholesterol biosynthetic process], in Liver (PMID 24485406)
- Selenium promotes the reaction [Acetylcysteine inhibits the reaction [Mercuric Chloride results in increased cholesterol biosynthetic process]], in Liver (PMID 24485406)
- Mercuric Chloride affects creatinine metabolic process, in Plasma (PMID 17516994)
- Mercuric Chloride affects creatinine metabolic process, in Serum (PMID 32599119)
- [Mercuric Chloride affects creatinine metabolic process] which results in increased abundance of Creatinine, in Serum (PMID 32599119)
- Berberine inhibits the reaction [[Mercuric Chloride results in increased detection of oxidative stress] which results in decreased abundance of Glutathione], in Testis (PMID 33460233)
- Berberine inhibits the reaction [[Mercuric Chloride results in increased detection of oxidative stress] which results in increased abundance of Nitric Oxide], in Testis (PMID 33460233)
- Berberine inhibits the reaction [[Mercuric Chloride results in increased detection of oxidative stress] which results in increased lipid oxidation], in Testis (PMID 33460233)
- [lead chloride co-treated with Cadmium Chloride co-treated with Mercuric Chloride co-treated with sodium arsenite] results in increased detection of oxidative stress, in Cerebral Cortex (PMID 36646412)
- [lead chloride co-treated with Cadmium Chloride co-treated with Mercuric Chloride co-treated with sodium arsenite] results in increased detection of oxidative stress, in Cerebellum (PMID 36646412)
- [[lead chloride co-treated with Cadmium Chloride co-treated with Mercuric Chloride co-treated with sodium arsenite] results in increased detection of oxidative stress] which results in increased abundance of Malondialdehyde, in Cerebral Cortex (PMID 36646412)
- [[lead chloride co-treated with Cadmium Chloride co-treated with Mercuric Chloride co-treated with sodium arsenite] results in increased detection of oxidative stress] which results in increased abundance of Malondialdehyde, in Cerebellum (PMID 36646412)
- [[lead chloride co-treated with Cadmium Chloride co-treated with Mercuric Chloride co-treated with sodium arsenite] results in increased detection of oxidative stress] which results in increased abundance of Nitric Oxide, in Cerebral Cortex (PMID 36646412)
- [[lead chloride co-treated with Cadmium Chloride co-treated with Mercuric Chloride co-treated with sodium arsenite] results in increased detection of oxidative stress] which results in increased abundance of Nitric Oxide, in Cerebellum (PMID 36646412)
- Mercuric Chloride results in increased detection of oxidative stress, in Genitalia, Male (PMID 24555655)
- Mercuric Chloride results in increased detection of oxidative stress, in Testis (PMID 33460233, 39096083)
- [Mercuric Chloride results in increased detection of oxidative stress] which affects glutathione metabolic process, in Testis (PMID 39096083)
- [[Mercuric Chloride results in increased detection of oxidative stress] which affects glutathione metabolic process] which results in decreased abundance of Glutathione, in Testis (PMID 39096083)
- [Mercuric Chloride results in increased detection of oxidative stress] which results in decreased abundance of Glutathione, in Testis (PMID 33460233, 39096083)
- [Mercuric Chloride results in increased detection of oxidative stress] which results in decreased glutathione peroxidase activity, in Testis (PMID 39096083)
- [Mercuric Chloride results in increased detection of oxidative stress] which results in decreased superoxide dismutase activity, in Testis (PMID 39096083)
- [Mercuric Chloride results in increased detection of oxidative stress] which results in increased abundance of Malondialdehyde, in Testis (PMID 39096083)
- [Mercuric Chloride results in increased detection of oxidative stress] which results in increased abundance of Nitric Oxide, in Testis (PMID 33460233)
- [Mercuric Chloride results in increased detection of oxidative stress] which results in increased activity of CAT protein, in Testis (PMID 39096083)
- [Mercuric Chloride results in increased detection of oxidative stress] which results in increased lipid oxidation, in Testis (PMID 33460233)
- Sodium Selenite inhibits the reaction [[[lead chloride co-treated with Cadmium Chloride co-treated with Mercuric Chloride co-treated with sodium arsenite] results in increased detection of oxidative stress] which results in increased abundance of Malondialdehyde], in Cerebral Cortex (PMID 36646412)
- Sodium Selenite inhibits the reaction [[[lead chloride co-treated with Cadmium Chloride co-treated with Mercuric Chloride co-treated with sodium arsenite] results in increased detection of oxidative stress] which results in increased abundance of Nitric Oxide], in Cerebellum (PMID 36646412)
- syringic acid inhibits the reaction [[[Mercuric Chloride results in increased detection of oxidative stress] which affects glutathione metabolic process] which results in decreased abundance of Glutathione], in Testis (PMID 39096083)
- syringic acid inhibits the reaction [[Mercuric Chloride results in increased detection of oxidative stress] which results in decreased glutathione peroxidase activity], in Testis (PMID 39096083)
- syringic acid inhibits the reaction [[Mercuric Chloride results in increased detection of oxidative stress] which results in decreased superoxide dismutase activity], in Testis (PMID 39096083)
- syringic acid inhibits the reaction [[Mercuric Chloride results in increased detection of oxidative stress] which results in increased abundance of Malondialdehyde], in Testis (PMID 39096083)
- [zinc chloride co-treated with Sodium Selenite] inhibits the reaction [[[lead chloride co-treated with Cadmium Chloride co-treated with Mercuric Chloride co-treated with sodium arsenite] results in increased detection of oxidative stress] which results in increased abundance of Malondialdehyde], in Cerebral Cortex (PMID 36646412)
- [zinc chloride co-treated with Sodium Selenite] inhibits the reaction [[[lead chloride co-treated with Cadmium Chloride co-treated with Mercuric Chloride co-treated with sodium arsenite] results in increased detection of oxidative stress] which results in increased abundance of Nitric Oxide], in Cerebral Cortex (PMID 36646412)
- [zinc chloride co-treated with Sodium Selenite] inhibits the reaction [[[lead chloride co-treated with Cadmium Chloride co-treated with Mercuric Chloride co-treated with sodium arsenite] results in increased detection of oxidative stress] which results in increased abundance of Nitric Oxide], in Cerebellum (PMID 36646412)
- zinc chloride inhibits the reaction [[[lead chloride co-treated with Cadmium Chloride co-treated with Mercuric Chloride co-treated with sodium arsenite] results in increased detection of oxidative stress] which results in increased abundance of Malondialdehyde], in Cerebellum (PMID 36646412)
- Mercuric Chloride affects detection of renal blood flow, in Kidney (PMID 33476711)
- Mercuric Chloride results in increased DNA catabolic process, endonucleolytic, in Spermatozoa (PMID 39096083)
- syringic acid affects the reaction [Mercuric Chloride results in increased DNA catabolic process, endonucleolytic], in Spermatozoa (PMID 39096083)
- Mercuric Chloride affects glomerular filtration, in Kidney Glomerulus (PMID 33476711)
- Acetylcysteine inhibits the reaction [Mercuric Chloride results in decreased glutathione biosynthetic process], in Kidney (PMID 22416658, 24485406)
- Acetylcysteine inhibits the reaction [Mercuric Chloride results in decreased glutathione biosynthetic process], in Liver (PMID 24485406)
- Berberine inhibits the reaction [Mercuric Chloride results in decreased glutathione biosynthetic process], in Liver (PMID 24751971)
- Berberine inhibits the reaction [Mercuric Chloride results in decreased glutathione biosynthetic process], in Kidney (PMID 24751971)
- Berberine inhibits the reaction [Mercuric Chloride results in decreased glutathione biosynthetic process], in Brain (PMID 25600690)
- Mercuric Chloride results in decreased glutathione biosynthetic process, in Liver (PMID 24485406, 24751971)
- Mercuric Chloride results in decreased glutathione biosynthetic process, in Kidney (PMID 22416658, 24485406, 24751971)
- Mercuric Chloride results in decreased glutathione biosynthetic process, in Brain (PMID 25600690)
- Mercuric Chloride results in decreased glutathione biosynthetic process (PMID 26215012)
- Plant Extracts inhibits the reaction [Mercuric Chloride results in decreased glutathione biosynthetic process] (PMID 26215012)
- [Selenium co-treated with Acetylcysteine] inhibits the reaction [Mercuric Chloride results in decreased glutathione biosynthetic process], in Liver (PMID 24485406)
- [Selenium co-treated with Acetylcysteine] inhibits the reaction [Mercuric Chloride results in decreased glutathione biosynthetic process], in Kidney (PMID 24485406)
- Selenium inhibits the reaction [Mercuric Chloride results in decreased glutathione biosynthetic process], in Liver (PMID 24485406)
- Selenium inhibits the reaction [Mercuric Chloride results in decreased glutathione biosynthetic process], in Kidney (PMID 24485406)
- alpha-Tocopherol inhibits the reaction [[Mercuric Chloride affects glutathione metabolic process] which results in decreased abundance of Glutathione], in Testis (PMID 32134168)
- carvacrol inhibits the reaction [[Mercuric Chloride results in decreased glutathione metabolic process] which results in decreased abundance of Glutathione], in Lung (PMID 39105374)
- [lead chloride co-treated with Cadmium Chloride co-treated with Mercuric Chloride co-treated with sodium arsenite] affects glutathione metabolic process, in Cerebral Cortex (PMID 36646412)
- [lead chloride co-treated with Cadmium Chloride co-treated with Mercuric Chloride co-treated with sodium arsenite] affects glutathione metabolic process, in Cerebellum (PMID 36646412)
- [[lead chloride co-treated with Cadmium Chloride co-treated with Mercuric Chloride co-treated with sodium arsenite] affects glutathione metabolic process] which results in decreased abundance of Glutathione, in Cerebral Cortex (PMID 36646412)
- [[lead chloride co-treated with Cadmium Chloride co-treated with Mercuric Chloride co-treated with sodium arsenite] affects glutathione metabolic process] which results in decreased abundance of Glutathione, in Cerebellum (PMID 36646412)
- Mercuric Chloride affects glutathione metabolic process, in Testis (PMID 32134168, 39096083)
- Mercuric Chloride affects glutathione metabolic process, in Liver (PMID 35066093)
- [Mercuric Chloride affects glutathione metabolic process] which results in decreased abundance of Glutathione, in Testis (PMID 32134168, 39096083)
- [Mercuric Chloride affects glutathione metabolic process] which results in decreased abundance of Glutathione Disulfide, in Liver (PMID 35066093)
- [Mercuric Chloride affects glutathione metabolic process] which results in increased abundance of Glutathione, in Liver (PMID 35066093)
- Mercuric Chloride results in decreased glutathione metabolic process, in Blood (PMID 24970117)
- Mercuric Chloride results in decreased glutathione metabolic process, in Tissues (PMID 24970117)
- Mercuric Chloride results in decreased glutathione metabolic process, in Lung (PMID 39105374)
- [Mercuric Chloride results in decreased glutathione metabolic process] which results in decreased abundance of Glutathione, in Lung (PMID 39105374)
- Sodium Selenite inhibits the reaction [[[lead chloride co-treated with Cadmium Chloride co-treated with Mercuric Chloride co-treated with sodium arsenite] affects glutathione metabolic process] which results in decreased abundance of Glutathione], in Cerebral Cortex (PMID 36646412)
- Sodium Selenite inhibits the reaction [[[lead chloride co-treated with Cadmium Chloride co-treated with Mercuric Chloride co-treated with sodium arsenite] affects glutathione metabolic process] which results in decreased abundance of Glutathione], in Cerebellum (PMID 36646412)
- syringic acid inhibits the reaction [[Mercuric Chloride affects glutathione metabolic process] which results in decreased abundance of Glutathione], in Testis (PMID 39096083)
- [zinc chloride co-treated with Sodium Selenite] inhibits the reaction [[[lead chloride co-treated with Cadmium Chloride co-treated with Mercuric Chloride co-treated with sodium arsenite] affects glutathione metabolic process] which results in decreased abundance of Glutathione], in Cerebral Cortex (PMID 36646412)
- [zinc chloride co-treated with Sodium Selenite] inhibits the reaction [[[lead chloride co-treated with Cadmium Chloride co-treated with Mercuric Chloride co-treated with sodium arsenite] affects glutathione metabolic process] which results in decreased abundance of Glutathione], in Cerebellum (PMID 36646412)
- Berberine inhibits the reaction [Mercuric Chloride results in decreased glutathione peroxidase activity], in Liver (PMID 24751971)
- Berberine inhibits the reaction [Mercuric Chloride results in decreased glutathione peroxidase activity], in Kidney (PMID 24751971)
- Berberine inhibits the reaction [Mercuric Chloride results in decreased glutathione peroxidase activity], in Brain (PMID 25600690)
- Berberine inhibits the reaction [Mercuric Chloride results in decreased glutathione peroxidase activity], in Testis (PMID 33460233)
- carvacrol inhibits the reaction [Mercuric Chloride results in decreased glutathione peroxidase activity], in Lung (PMID 39105374)
- Lycopene inhibits the reaction [Mercuric Chloride results in increased glutathione peroxidase activity], in Kidney (PMID 17516994)
- Mercuric Chloride results in decreased glutathione peroxidase activity, in Kidney (PMID 24751971, 24834726)
- Mercuric Chloride results in decreased glutathione peroxidase activity, in Liver (PMID 24751971)
- Mercuric Chloride results in decreased glutathione peroxidase activity, in Aorta (PMID 23390552)
- Mercuric Chloride results in decreased glutathione peroxidase activity, in Testis (PMID 20820944, 23369933, 33460233)
- Mercuric Chloride results in decreased glutathione peroxidase activity, in Brain (PMID 24834726, 25600690)
- Mercuric Chloride results in decreased glutathione peroxidase activity (PMID 22351102)
- Mercuric Chloride results in decreased glutathione peroxidase activity, in Lung (PMID 39105374)
- Mercuric Chloride results in increased glutathione peroxidase activity, in Kidney (PMID 17516994)
- Sodium Selenite inhibits the reaction [Mercuric Chloride results in decreased glutathione peroxidase activity], in Testis (PMID 23369933)
- syringic acid inhibits the reaction [Mercuric Chloride results in decreased glutathione peroxidase activity], in Testis (PMID 39096083)
- [Vitamin E co-treated with Sodium Selenite] inhibits the reaction [Mercuric Chloride results in decreased glutathione peroxidase activity], in Testis (PMID 23369933)
- Vitamin E inhibits the reaction [Mercuric Chloride results in decreased glutathione peroxidase activity], in Testis (PMID 23369933)
- Acetylcysteine inhibits the reaction [Mercuric Chloride results in decreased glutathione transferase activity], in Kidney (PMID 22416658)
- Mercuric Chloride results in decreased glutathione transferase activity, in Kidney (PMID 22416658)
- Mercuric Chloride results in increased glutathione transferase activity, in Liver (PMID 35066093)
- [Mercuric Chloride results in increased abundance of Mercury] which results in increased inflammatory response, in Uterus, Endometrium (PMID 31071422)
- [Mercuric Chloride results in increased abundance of Mercury] which results in increased inflammatory response, in Uterus, Myometrium (PMID 31071422)
- Mercuric Chloride results in increased interleukin-4 production, in Spleen (PMID 18432732)
- Mercuric Chloride results in increased interleukin-4 production, in Lymph Nodes (PMID 18432732)
- Mercuric Chloride results in increased iron ion transport, in Astrocytes, Mitochondria (PMID 9863766)
- Mercuric Chloride results in increased iron ion transport, in Cells, Cultured, Mitochondria (PMID 9863766)
- Acetylcysteine inhibits the reaction [Mercuric Chloride results in increased lactate dehydrogenase activity], in Liver (PMID 24485406)
- Curcumin inhibits the reaction [[Mercuric Chloride results in increased abundance of Mercury] which results in increased lactate dehydrogenase activity], in Serum (PMID 27837179)
- Mercuric Chloride results in decreased lactate dehydrogenase activity, in Serum (PMID 22413763)
- Mercuric Chloride results in decreased lactate dehydrogenase activity, in Liver (PMID 22413763)
- [Mercuric Chloride results in increased abundance of Mercury] which results in increased lactate dehydrogenase activity, in Serum (PMID 27837179)
- Mercuric Chloride results in increased lactate dehydrogenase activity, in Liver (PMID 24485406)
- Selenium inhibits the reaction [Mercuric Chloride results in increased lactate dehydrogenase activity], in Liver (PMID 24485406)
- Selenium promotes the reaction [Acetylcysteine inhibits the reaction [Mercuric Chloride results in increased lactate dehydrogenase activity]], in Liver (PMID 24485406)
- carvacrol inhibits the reaction [Mercuric Chloride results in increased leukocyte migration involved in inflammatory response], in Lung (PMID 39105374)
- Mercuric Chloride results in increased leukocyte migration involved in inflammatory response, in Lung (PMID 39105374)
- acetovanillone inhibits the reaction [Mercuric Chloride results in decreased lipid catabolic process], in Plasma (PMID 23390552)
- Acetylcysteine inhibits the reaction [Mercuric Chloride results in increased lipid catabolic process], in Kidney (PMID 22416658, 24485406)
- Acetylcysteine inhibits the reaction [Mercuric Chloride results in increased lipid catabolic process], in Liver (PMID 24485406)
- Acetylcysteine promotes the reaction [Selenium inhibits the reaction [Mercuric Chloride results in increased lipid catabolic process]], in Liver (PMID 24485406)
- Acetylcysteine promotes the reaction [Selenium inhibits the reaction [Mercuric Chloride results in increased lipid catabolic process]], in Kidney (PMID 24485406)
- alpha-Tocopherol inhibits the reaction [[Mercuric Chloride affects lipid catabolic process] which results in increased abundance of Malondialdehyde], in Testis (PMID 32134168)
- Berberine inhibits the reaction [Mercuric Chloride results in increased lipid catabolic process], in Kidney (PMID 24751971)
